dTDP-N-acetylthomosamine biosynthesis

Organism: Escherichia coli K-12 MG1655
Source: EcoCyc 27.1

Identifier: PWY-7315
Synonyms: dTDP-4-acetamido-α-D-fucose biosynthesis; dTDP-4-acetamido-4,6-dideoxy-α-D-galactose biosynthesis
Pathway class: dTDP-sugar Biosynthesis
Part of: superpathway of enterobacterial common antigen biosynthesis

Summary:
The enterobacterial common antigen (ECA) is an outer membrane glycolipid common to all members of the Enterobacteriaceae. The carbohydrate portion of the ECA consists of heteropolysaccharide chains that contain repeats of a trisaccharide unit composed of N-acetyl-D-glucosamine, UDP-N-acetyl-D-mannosaminouronate and dTDP-N-acetylthomosamine [PMID 2166030].

This pathway describes the synthesis of the dTDP-N-acetylthomosamine monosaccharide. Like many dTDP-activated deoxysugars, it is formed from α-D-glucopyranose 1-phosphate. Following activation to dTDP-α-D-glucose, this intermediate is transaminated by the wecE gene product and acetylated by the rffC gene product.

Steps:
1. H+ + α-D-glucopyranose 1-phosphate + dTTP => dTDP-α-D-glucose + diphosphate (EC 2.7.7.24; DTDPGLUCOSEPP-RXN)
   enzyme: glucose-1-phosphate thymidylyltransferase, encoded by rffH (b3789); evidence: experimental, PMID 7559340
   enzyme: glucose-1-phosphate thymidylyltransferase, encoded by rfbA (b2039); cofactors: Mg2+; inhibited by UDP-α-D-glucose (competitive), dTDP-β-L-rhamnose, dTDP-α-D-glucose, diphosphate; Km diphosphate 154 µM, dTDP-α-D-glucose 95 µM, dTTP 20.5 µM, α-D-glucopyranose 1-phosphate 34 µM; kcat dTDP-α-D-glucose 95 /s, diphosphate 154 /s; evidence: experimental, PMID 11697907
2. dTDP-α-D-glucose => H2O + dTDP-4-dehydro-6-deoxy-α-D-glucopyranose (EC 4.2.1.46; DTDPGLUCDEHYDRAT-RXN)
   enzyme: dTDP-glucose 4,6-dehydratase, encoded by rfbB (b2041); cofactors: NAD+; inhibited by dTDP-6-deoxy-α-D-glucose (competitive), R'C(R)SH, TDP-6-DEOXY-D-GLUCOSE (competitive); Km dTDP-α-D-glucose 71.4 µM; evidence: experimental, PMID 7517390, 4312478, 4869560, 4320607, 4307450. Note: An enzyme from E. coli B with this activity was purified and characterized by [PMID 14284740, 4307450, 4309149, 4315353, 9011374].
   enzyme: dTDP-glucose 4,6-dehydratase, encoded by rffG (b3788); cofactors: NAD+; Km dTDP-α-D-glucose 6 µM; kcat dTDP-α-D-glucose 4.9 /s; evidence: experimental, PMID 11076501, 11380254. Note: An enzyme from E. coli B with this activity was purified and characterized by [PMID 14284740, 4307450, 4309149, 4315353, 9011374].
3. dTDP-4-dehydro-6-deoxy-α-D-glucopyranose + L-glutamate <=> dTDP-thomosamine + 2-oxoglutarate (EC 2.6.1.59; RFFTRANS-RXN)
   enzyme: dTDP-4-dehydro-6-deoxy-D-glucose transaminase, encoded by wecE (b3791); cofactors: pyridoxal 5'-phosphate; Km dTDP-4-dehydro-6-deoxy-α-D-glucopyranose 110 µM; kcat dTDP-4-dehydro-6-deoxy-α-D-glucopyranose 0.38 /s; evidence: experimental, PMID 2166030, 15271350
4. dTDP-thomosamine + acetyl-CoA => H+ + dTDP-N-acetylthomosamine + coenzyme A (EC 2.3.1.210; TDPFUCACTRANS-RXN)
   enzyme: dTDP-4-amino-4,6-dideoxy-D-galactose acyltransferase, encoded by rffC (b3790); evidence: author statement, experimental, PMID 11673418, 14235522

Genes (6): rffH, rfbA, rfbB, rffG, wecE, rffC
